Data on one enzyme class from the literature (BRENDA) (part 3 of 3)
Reaction: Hydrolysis of keratin, and of other proteins with subtilisin-like specificity. Hydrolyses peptide amides
Substrates and products in Homo sapiens: Bovine serum albumin + H2O -> ? [Kore 2010]
Inhibitors (-) in Homo sapiens: MeOSuc-Ala-Ala-Ala-Pro-Phe-CH2Cl (inhibits proteinase K (100 microgram/ml) at concentrations as low as 0.25 mM) [Kore 2010]; MeOSuc-Ala-Ala-Ala-Pro-Val-CH2Cl does not inhibit proteinase K (100 microgram/ml) at concentrations as high as 0.75 mM [Kore 2010]; MeOSuc-Ala-Ala-Pro-Val-CH2Cl strong inhibitor [Kore 2011]; MeOSuc-Ala-Pro-Ala-Leu-CH2Cl weak inhibitor [Kore 2011]
Substrates and products in Komagataella pastoris: poly(L-lactide) + H2O -> ? (enzyme moves on the surface of substrate film to hydrolyze the film around it) [Yamashita 2005]
Application in Komagataella pastoris: degradation (use of enzyme to degrade poly(L-lactide) film. Adsorption of enzyme to film is irreversible, enzyme moves on the surface of substrate to hydrolyze the film around it) [Yamashita 2005]
Inhibitors (-) in Triticum aestivum: PKI3 crystallization of the inhibitor; natural inhibitor isolated from wheat [Zemke 1991]

Inhibitors (-) in Helix pomatia: Polyvalent proteinase inhibitor from albumin gland of [Uhlenbruck 1971]

Enzyme: EC 3.4.21.64: peptidase K.
Protein in Homo sapiens: studied in [Kore 2010, Kore 2011]
Names used in Homo sapiens: Proteinase K [Kore 2010, Kore 2011]
Protein in Komagataella pastoris: commercial preparation from Roche Diagnostics [Yamashita 2005]
Protein in Triticum aestivum: studied in [Zemke 1991]

References:
[Zemke 1991] Zemke, K.J.; Muller-Fahrnow, A.; Jany, K.D.; Pal, G.P.; Saenger, W. The three-dimensional structure of the bifunctional proteinase K/alpha-amylase inhibitor from wheat (PK13) at 2.5 A resolution (1991), FEBS Lett., 279, 240-242.
[Uhlenbruck 1971] Uhlenbruck, G.; Sprenger, I.; Ishiyama, I. A new polyvalent proteinase-inhibitor occurring in the albumin gland of Helix pomatia (1971), Z. Klin. Chem. Klin. Biochem., 9, 361-362.
[Yamashita 2005] Yamashita, K.; Kikkawa, Y.; Kurokawa, K.; Doi, Y. Enzymatic degradation of poly(L-lactide) film by proteinase K: quartz crystal microbalance and atomic force microscopy study (2005), Biomacromolecules, 6, 850-857.
[Kore 2010] Kore, A.R.; Shanmugasundaram, M. Design, synthesis and inhibitory effect of pentapeptidyl chloromethyl ketones on proteinase K (2010), Bioorg. Med. Chem., 18, 8383-8387.
[Kore 2011] Kore, A.; Shanmugasundaram, M.; Charles, I. Synthesis and application of new rearranged tetrapeptidyl chloromethyl ketones as potent proteinase k inhibitor (2011), Lett. Org. Chem., 8, 33-37.